Automatic matches of the figure's words to Homo sapiens gene names (unchecked): BCR, SYK, BTK, IL7R, BCL10, MTOR, IRF4, CD38, BRD4, IKZF3

Caption: IKZF3 基因在多种肿瘤中作用的信号转导通路Figure 1 Ignal transduction pathways of IKZF3 gene in multiple tumorsAbnormally high expression of IKZF3 gene can excessively activate BCR signal transduction by reducing the expression of SHIP1, including the NF-κB signaling pathway, the PI3K-Akt signaling pathway, and the MAPK signaling pathway, thereby promoting the metastasis of CLL. The BRD4 inhibitor can treat MCL by weakening the expression of IKZF3 and regulating the negative feedback BCR-related signaling pathway through the SHIP1 signaling regulator molecule. Additionally, inhibitory drugs such as DD-03-171 can affect the NF-κB signaling pathway by jointly degrading BTK and IKZF3 to inhibit the proliferation and metastasis of MCL. IKZF3 can reorganize the chromatin structure within the SHC1 gene, promoting the metastasis of lung cancer by inhibiting the growth factor signaling pathway. It can also promote the growth of MM cells and inhibit their apoptosis by positively regulating c-Myc and IRF4 and negatively regulating CD38 and ISG. When the JAK-STAT signaling pathway is abnormally activated, the phosphorylated STAT5 dimer may enter the nucleus and interact with the mutated IKZF3 gene in the nucleus, promoting the development of B-ALL. IKZF3: Ikaros family zinc finger 3; BCR: B cell receptor; SHIP1: SH2 domain-containing inositol 5’-phosphatase 1; NF-κB: Nuclear factor-kappa B; PI3K: Phosphatidylinositol 3-kinase; Akt: Protein kinase B; MAPK: Mitogenactivated protein kinase; CLL: Chronic lymphocytic leukemia; BRD4: Bromodomain containing 9; MCL: Mantle cell lymphoma; BTK: Bruton’s tyrosine kinase; SHC1: SHC-transforming protein 1; MM: Multiple myeloma; IRF4: Interferon regulatory factor 4; ISG: Interferon-stimulated genes; JAK: Janus kinase; STAT: Signal transducer and activator of transcription
Paper: IKZF3/Aiolos与肿瘤. 祺 贾, et al. Zhong Nan Da Xue Xue Bao Yi Xue Ban. 2025 Oct 28;50(10). PMC12949854, F1
Pathway figure: IKZF3/Aiolos与肿瘤
